Reactions with no subsystem in an organism that the file does not name (part 2 of 2)
Subsystem of Published model iZM363, a genome-scale metabolic model of an organism that the file does not name. It holds 603 reactions.

290. cofact19
   ala_LSQBKTL_RSQBKT + H+ + pmcoa <=> a_7k8apg + CO2 + CoA  (no Compartment)

291. cofact20
   a_7k8apg + amet <=> a_78dapg + sade4m2obut  (no Compartment)

292. cofact21
   a_78dapg + ATP C10H12N5O13P3 + CO2 <=> ADP C10H12N5O10P2 + dtbt + 3 H+ + Phosphate  (no Compartment)

293. R244
   asp_LSQBKTL_RSQBKT => dasp  (no Compartment)

294. tca12
   Acetyl-CoA + H2O + oaa <=> cit + CoA  (no Compartment)

295. tca7
   cit => ac + oaa  (no Compartment)

296. tca13
   cit <=> cis_aconitate + H2O  (no Compartment)

297. tca14
   cis_aconitate + H2O <=> icit  (no Compartment)

298. R024
   cit <=> icit  (no Compartment)

299. glyc14
   ADP C10H12N5O10P2 + pep => ATP C10H12N5O13P3 + pyr  (no Compartment)

300. glyc20
   DGTP C10H12N5O13P3 + pyr <=> DGDP C10H12N5O10P2 + pep  (no Compartment)

301. ncltd4
   ATP C10H12N5O13P3 + DGMP C10H12N5O7P <=> ADP C10H12N5O10P2 + DGDP C10H12N5O10P2  (no Compartment)

302. R078
   ndp + pep => ntp + pyr  (no Compartment)

303. glyc22
   pyr => Acetaldehyde + CO2  (no Compartment)

304. ed5
   CoA + NAD+ + pyr <=> Acetyl-CoA + CO2 + NADH  (no Compartment)

305. glu3
   Acetyl-CoA + CO2 + NADH <=> CoA + mald + NAD+  (no Compartment)

306. env19
   Acetyl-CoA + D-Glucosamine 1-phosphate => N-Acetyl-D-glucosamine 1-phosphate + CoA + H+  (no Compartment)

307. env22
   N-Acetyl-D-glucosamine 1-phosphate + H+ + UTP C9H11N2O15P3 => Diphosphate + UDP-N-acetyl-D-glucosamine  (no Compartment)

308. R536
   thbh + UDP-N-acetyl-D-glucosamine => thbhet + thbhga  (no Compartment)

309. R537
   thbhga <=> thbhet  (no Compartment)

310. R598
   0.07 hopanol + 0.024 hopene + 0.11 thbh + 0.579 thbhet + 0.692 thbhga => hopanoids  (no Compartment)

311. fa2
   Acetyl-CoA + cbbtn_BCCP <=> bccpd + Malonyl CoA C24H33N7O19P3S  (no Compartment)

312. fa3
   ATP C10H12N5O13P3 + bccpd + CO2 <=> ADP C10H12N5O10P2 + cbbtn_BCCP + Phosphate  (no Compartment)

313. fa17
   Acetyl-CoA + ATP C10H12N5O13P3 + hco3 <=> ADP C10H12N5O10P2 + H+ + Malonyl CoA C24H33N7O19P3S + Phosphate  (no Compartment)

314. fa18
   ACP + Malonyl CoA C24H33N7O19P3S => CoA + Malonyl-[acyl-carrier protein]  (no Compartment)

315. fa11
   Dodecanoyl-ACP (n-C12:0ACP) + Malonyl-[acyl-carrier protein] => ACP + a_3ottylACP + CO2  (no Compartment)

316. fa19
   ACP + Acetyl-CoA => aacp + CoA  (no Compartment)

317. fa20
   aacp + CO2 => Malonyl-[acyl-carrier protein]  (no Compartment)

318. fa12
   Butyryl-ACP (n-C4:0ACP) + Malonyl-[acyl-carrier protein] => ACP + a_3ohexACP + CO2  (no Compartment)

319. fa23
   Acetyl-ACP + Malonyl-[acyl-carrier protein] <=> ACP + Acetoacetyl-ACP + CO2  (no Compartment)

320. gpl4
   0.02 Cis-hexadec-9-enoyl-[acyl-carrier protein] (n-C16:1) + lppdat + 0.1 Myristoyl-ACP (n-C14:0ACP) + 0.78 Cis-octadec-11-enoyl-[acyl-carrier protein] (n-C18:1) + 0.1 Palmitoyl-ACP (n-C16:0ACP) <=> ACP + pdate  (no Compartment)

321. gpl13
   Glycerol 3-phosphate + 0.02 Cis-hexadec-9-enoyl-[acyl-carrier protein] (n-C16:1) + 0.1 Myristoyl-ACP (n-C14:0ACP) + 0.78 Cis-octadec-11-enoyl-[acyl-carrier protein] (n-C18:1) + 0.1 Palmitoyl-ACP (n-C16:0ACP) <=> ACP + lppdat  (no Compartment)

322. Add1
   ACP + Propanoyl-CoA <=> CoA + ppACP  (no Compartment)

323. Add2
   8 Malonyl-[acyl-carrier protein] + 16 NADPH + ppACP => 8 ACP + C190ACP + 8 CO2 + 8 H2O + 16 NADP+  (no Compartment)

324. R599
   0.259 C190ACP + 0.408 Dodecanoyl-ACP (n-C12:0ACP) + 1.235 Glycerol 3-phosphate + 0.593 Cis-hexadec-9-enoyl-[acyl-carrier protein] (n-C16:1) + 0.445 Myristoyl-ACP (n-C14:0ACP) + 0.111 octaACP + 1.112 Cis-octadec-11-enoyl-[acyl-carrier protein] (n-C18:1) + 0.556 Palmitoyl-ACP (n-C16:0ACP) + 0.222 Cis-tetradec-7-enoyl-[acyl-carrier protein] (n-C14:1) => 3.705 ACP + TAG + 1.235 Phosphate  (no Compartment)

325. gpl5
   CTP C9H12N3O14P3 + pdate <=> cdp_diacylglyc + Diphosphate  (no Compartment)

326. gpl10
   cdp_diacylglyc + Myo-Inositol => CMP C9H12N3O8P + pinost  (no Compartment)

327. salv26
   CMP C9H12N3O8P + H2O => cytd + Phosphate  (no Compartment)

328. salv14
   cytd + H+ + H2O => Ammonium + uri  (no Compartment)

329. fa13
   Hexanoyl-ACP (n-C6:0ACP) + Malonyl-[acyl-carrier protein] => ACP + a_3ooctACP + CO2  (no Compartment)

330. fa14
   Malonyl-[acyl-carrier protein] + Octodecanoyl-ACP => ACP + a_3odylACP + CO2  (no Compartment)

331. fa15
   dcACP + Malonyl-[acyl-carrier protein] => ACP + a_3oddcaACP + CO2  (no Compartment)

332. fa16
   Malonyl-[acyl-carrier protein] + ttdcACP => ACP + a_3ohdACP + CO2  (no Compartment)

333. fa21
   aacp + Malonyl-[acyl-carrier protein] => ACP + Acetoacetyl-ACP + CO2  (no Compartment)

334. met7
   Acetyl-CoA + hom_LSQBKTL_RSQBKT <=> O Acetyl L homoserine C6H11NO4 + CoA  (no Compartment)

335. tca15
   Acetyl-CoA + glx + H2O => CoA + H+ + mal  (no Compartment)

336. R266
   h2s + Ammonium + pyr => cys_LSQBKTL_RSQBKT  (no Compartment)

337. tca9
   H2O + NADP+ + succald => 2 H+ + NADPH + succ  (no Compartment)

338. cyst4
   H2O + O-Succinyl-L-homoserine <=> a_2obut + Ammonium + succ  (no Compartment)

339. thr2
   a_2obut + CoA <=> formate + Propanoyl-CoA  (no Compartment)

340. R083
   a_2obut + CoA <=> formate + Propanoyl-CoA  (no Compartment)

341. carbx6
   arcoa + NADH <=> NAD+ + Propanoyl-CoA  (no Compartment)

342. thr3
   thr_LSQBKTL_RSQBKT <=> a_2obut + Ammonium  (no Compartment)

343. tca4
   FAD + succ => FADH2 + fum  (no Compartment)

344. tca5
   ATP C10H12N5O13P3 + CoA + succ <=> ADP C10H12N5O10P2 + Phosphate + Succinyl-CoA  (no Compartment)

345. R085
   NAD+ + succald => NADH + succ  (no Compartment)

346. ppp1
   NADP+ + pgl => CO2 + NADPH + ru5p_LSQBKTD_RSQBKT  (no Compartment)

347. cofact35
   ru5p_LSQBKTD_RSQBKT => db4p + formate + H+  (no Compartment)

348. cofact7
   a_4r5au + db4p => dmlz + 2 H2O + Phosphate  (no Compartment)

349. cofact30
   2 dmlz => a_4r5au + Riboflavin C17H20N4O6  (no Compartment)

350. cofact31
   ATP C10H12N5O13P3 + Riboflavin C17H20N4O6 => FMN + ADP C10H12N5O10P2 + H+  (no Compartment)

351. cofact32
   FMN + ATP C10H12N5O13P3 + H+ => FAD + Diphosphate  (no Compartment)

352. R427
   a6rp + db4p => a_67dl + Phosphate  (no Compartment)

353. ppp6
   r5p <=> ru5p_LSQBKTD_RSQBKT  (no Compartment)

354. altcarb1
   ru5p_LSQBKTD_RSQBKT <=> D-Arabinose 5-phosphate  (no Compartment)

355. R001
   g6p <=> bg6p  (no Compartment)

356. gal2
   Alpha-D-Galactose 1-phosphate + udpg <=> g1p + UDPgalactose  (no Compartment)

357. Carbohydrates
   1.897 udpg + 3.794 UDPgalactose => carbo + 5.691 UDP C9H11N2O12P2  (no Compartment)

358. carb5
   UDPgalactose <=> udpg  (no Compartment)

359. carb4
   H2O + 2 NAD+ + udpg => 3 H+ + 2 NADH + UDP-D-glucuronate  (no Compartment)

360. R152
   acspg + udpg => glucm + UDP C9H11N2O12P2  (no Compartment)

361. pur10
   Reduced thioredoxin + UTP C9H11N2O15P3 => DUTP C9H11N2O14P3 + H2O + Oxidized thioredoxin  (no Compartment)

362. pyrmdn1
   ATP C10H12N5O13P3 + gln_LSQBKTL_RSQBKT + H2O + UTP C9H11N2O15P3 => ADP C10H12N5O10P2 + CTP C9H12N3O14P3 + glu_LSQBKTL_RSQBKT + 2 H+ + Phosphate  (no Compartment)

363. carb11
   CTP C9H12N3O14P3 + kdo => ckdo + Diphosphate  (no Compartment)

364. cofact52
   a_2cmery4pi + CTP C9H12N3O14P3 <=> a_4c2me + Diphosphate  (no Compartment)

365. cofact53
   a_4c2me + ATP C10H12N5O13P3 <=> a_2p4c2me + ADP C10H12N5O10P2  (no Compartment)

366. R526
   a_2p4c2me => CMP C9H12N3O8P + 1-hydroxy-2-methyl-2-(E)-butenyl 4-diphosphate  (no Compartment)

367. cofact47
   1-hydroxy-2-methyl-2-(E)-butenyl 4-diphosphate + NADH <=> dmethppi + H2O + NAD+  (no Compartment)

368. cofact48
   1-hydroxy-2-methyl-2-(E)-butenyl 4-diphosphate + NADPH <=> dmethppi + H2O + NADP+  (no Compartment)

369. R530
   dmethppi + ipdp => grdp + Diphosphate  (no Compartment)

370. cofact70
   grdp + ipdp => Diphosphate + ttfrdp  (no Compartment)

371. R532
   NADPH + 2 ttfrdp => NADP+ + 2 Diphosphate + sql  (no Compartment)

372. R533
   sql => 5 hopene  (no Compartment)

373. R535
   hopene => thbh  (no Compartment)

374. R534
   sql => hopanol  (no Compartment)

375. cofact50
   H+ + 1-hydroxy-2-methyl-2-(E)-butenyl 4-diphosphate + NADH <=> H2O + ipdp + NAD+  (no Compartment)

376. cofact51
   1-hydroxy-2-methyl-2-(E)-butenyl 4-diphosphate + NADPH <=> H2O + ipdp + NADP+  (no Compartment)

377. R544
   heppp + ipdp => opppi + Diphosphate  (no Compartment)

378. R543
   ggpp + 7 ipdp => 7 Diphosphate + Undecaprenyl phosphate  (no Compartment)

379. env2
   Undecaprenyl phosphate + UDP-N-acetylmuramoyl-L-alanyl-D-glutamyl-meso-2,6-diaminopimeloyl-D-alanyl-D-alanine => Undecaprenyl-diphospho-N-acetylmuramoyl-L-alanyl-D-glutamyl-meso-2,6-diaminopimeloyl-D-alanyl-D-alanine + UMP C9H11N2O9P  (no Compartment)

380. R527
   H+ + 1-hydroxy-2-methyl-2-(E)-butenyl 4-diphosphate + NADH => a_2cmer24cp + NAD+  (no Compartment)

381. pur9
   CTP C9H12N3O14P3 + Reduced thioredoxin => DCTP C9H12N3O13P3 + H2O + Oxidized thioredoxin  (no Compartment)

382. salv18
   ATP C10H12N5O13P3 + CDP C9H12N3O11P2 <=> ADP C10H12N5O10P2 + CTP C9H12N3O14P3  (no Compartment)

383. R236
   CTP C9H12N3O14P3 => Ammonium + UTP C9H11N2O15P3  (no Compartment)

384. pyrmdn4
   ATP C10H12N5O13P3 + gln_LSQBKTL_RSQBKT + H2O + UTP C9H11N2O15P3 => ADP C10H12N5O10P2 + CTP C9H12N3O14P3 + glu_LSQBKTL_RSQBKT + 2 H+ + Phosphate  (no Compartment)

385. R238
   UTP C9H11N2O15P3 => Diphosphate + UMP C9H11N2O9P  (no Compartment)

386. pur23
   gln_LSQBKTL_RSQBKT + H2O + prpp => glu_LSQBKTL_RSQBKT + Diphosphate + pram  (no Compartment)

387. tryp3
   Indole + ser_LSQBKTL_RSQBKT => H2O + trp_LSQBKTL_RSQBKT  (no Compartment)

388. rna10
   ATP C10H12N5O13P3 + TRNA(Trp) + trp_LSQBKTL_RSQBKT <=> AMP C10H12N5O7P + Diphosphate + trp_Lyl_trnatrp  (no Compartment)

389. tyr4
   a_3ig3p + ser_LSQBKTL_RSQBKT => g3p + H2O + trp_LSQBKTL_RSQBKT  (no Compartment)

390. cofact83
   chor + gln_LSQBKTL_RSQBKT => a_4adcho + glu_LSQBKTL_RSQBKT  (no Compartment)

391. cofact79
   a_4adcho => a_4abz + H+ + pyr  (no Compartment)

392. cofact84
   a_4abz + a_6hmhptpp <=> dhpt + Diphosphate  (no Compartment)

393. R472
   a_4abz + a_6hmhpt => dhpt  (no Compartment)

394. R475
   chor + gln_LSQBKTL_RSQBKT => a_4adcho + glu_LSQBKTL_RSQBKT  (no Compartment)

395. R374
   chor + gln_LSQBKTL_RSQBKT => anth + glu_LSQBKTL_RSQBKT + pyr  (no Compartment)

396. pur8
   GTP C10H12N5O14P3 + Reduced thioredoxin => DGTP C10H12N5O13P3 + H2O + Oxidized thioredoxin  (no Compartment)

397. pur12
   DGTP C10H12N5O13P3 + H2O => dgsn + pppi  (no Compartment)

398. resp15
   ATP C10H12N5O13P3 + Diphosphate <=> ADP C10H12N5O10P2 + pppi  (no Compartment)

399. R201
   DGTP C10H12N5O13P3 => DGMP C10H12N5O7P + Diphosphate  (no Compartment)

400. salv29
   DGMP C10H12N5O7P + H2O => dgsn + Phosphate  (no Compartment)

401. pur25
   ADP C10H12N5O10P2 + Reduced thioredoxin => DADP C10H12N5O9P2 + H2O + Oxidized thioredoxin  (no Compartment)

402. pur26
   GDP C10H12N5O11P2 + Reduced thioredoxin => DGDP C10H12N5O10P2 + H2O + Oxidized thioredoxin  (no Compartment)

403. cyst9
   paps + Reduced thioredoxin => 2 H+ + pap + so3 + Oxidized thioredoxin  (no Compartment)

404. cyst6
   H2O + pap => AMP C10H12N5O7P + Phosphate  (no Compartment)

405. cyst8
   3 H2O + h2s + 3 NADP+ <=> 5 H+ + 3 NADPH + so3  (no Compartment)

406. R119
   NADPH + so3 => h2s + NADP+  (no Compartment)

407. R279
   O-Acetyl-L-serine + Reduced thioredoxin + tsul => ac + cys_LSQBKTL_RSQBKT + so3 + Oxidized thioredoxin  (no Compartment)

408. salv30
   GMP C10H12N5O8P + H2O => gsn + Phosphate  (no Compartment)

409. pur40
   H2O + IMP C10H11N4O8P + NAD+ => H+ + NADH + xmp  (no Compartment)

410. denovo4
   ATP C10H12N5O13P3 + DTMP C10H13N2O8P <=> ADP C10H12N5O10P2 + DTDP C10H13N2O11P2  (no Compartment)

411. denovo3
   ATP C10H12N5O13P3 + DTDP C10H13N2O11P2 <=> ADP C10H12N5O10P2 + DTTP C10H13N2O14P3  (no Compartment)

412. salv27
   DTMP C10H13N2O8P + H2O => Phosphate + Thymidine C10H14N2O5  (no Compartment)

413. salv10
   ATP C10H12N5O13P3 + Thymidine C10H14N2O5 => ADP C10H12N5O10P2 + DTMP C10H13N2O8P + H+  (no Compartment)

414. salv11
   ATP C10H12N5O13P3 + duri <=> ADP C10H12N5O10P2 + DUMP C9H11N2O8P  (no Compartment)

415. gpl6
   ppser <=> CO2 + peam  (no Compartment)

416. gpl9
   amet + peam => S-Adenosyl-L-homocysteine + pme  (no Compartment)

417. gpl18
   amet + pme => S-Adenosyl-L-homocysteine + ppdel  (no Compartment)

418. gpl8
   amet + ppdel => S-Adenosyl-L-homocysteine + pc  (no Compartment)

419. altcarb3
   ATP C10H12N5O13P3 + glyc => ADP C10H12N5O10P2 + Glycerol 3-phosphate + H+  (no Compartment)

420. cofact27
   H+ + r4phopncys_LSQBKTL_RSQBKT => CO2 + Pantetheine 4'-phosphate  (no Compartment)

421. cofact66
   ATP C10H12N5O13P3 + H+ + Pantetheine 4'-phosphate => Dephospho-CoA + Diphosphate  (no Compartment)

422. cofact25
   ATP C10H12N5O13P3 + Dephospho-CoA => ADP C10H12N5O10P2 + CoA + H+  (no Compartment)

423. R387
   O-Acetyl-L-serine + seld => ac + scys  (no Compartment)

424. cyst5
   ser_LSQBKTL_RSQBKT <=> acryl + H2O  (no Compartment)

425. ser4
   ser_LSQBKTL_RSQBKT => Ammonium + pyr  (no Compartment)

426. val7
   a_3c2hmp <=> H2O + ippm  (no Compartment)

427. hist4
   H2O + hisp => L-Histidinol + Phosphate  (no Compartment)

428. hist1
   H2O + L-Histidinol + 2 NAD+ => 3 H+ + his_LSQBKTL_RSQBKT + 2 NADH  (no Compartment)

429. hist11
   2 H+ + his_LSQBKTL_RSQBKT + 2 NADH => L-Histidinol + 2 NAD+  (no Compartment)

430. hist2
   L-Histidinol + NAD+ <=> histidinal + NADH  (no Compartment)

431. R286
   met_LSQBKTL_RSQBKT => a_2obut + mte + Ammonium  (no Compartment)

432. salv34
   adn + ATP C10H12N5O13P3 => ADP C10H12N5O10P2 + AMP C10H12N5O7P  (no Compartment)

433. met5
   a_5mthglu + hcys_LSQBKTL_RSQBKT => met_LSQBKTL_RSQBKT + thglu  (no Compartment)

434. cofact73
   NAD+ + precorrin_LSQBKT2_RSQBKT <=> NADH + shcl  (no Compartment)

435. cofact72
   fe2 + shcl <=> 2 H+ + Siroheme C42H36FeN4O16  (no Compartment)

436. Cofact16
   2 amet + Uroporphyrinogen III => 2 S-Adenosyl-L-homocysteine + H+ + precorrin_LSQBKT1_RSQBKT  (no Compartment)

437. Arg23
   amet + H+ <=> S-Adenosylmethioninamine + CO2  (no Compartment)

438. R514
   amet + pp6hph => S-Adenosyl-L-homocysteine + pp6mph  (no Compartment)

439. R515
   O2 + pp6mph => pp6m14bq  (no Compartment)

440. R520
   a_2p14nq + amet => S-Adenosyl-L-homocysteine + pq  (no Compartment)

441. R070
   acmu6p <=> lac_LSQBKTD_RSQBKT + nagp  (no Compartment)

442. Altcarb4
   a4abut + H2O + NAD+ <=> a4abutyr + H+ + NADH  (no Compartment)

443. Cofact17
   ATP C10H12N5O13P3 + glyc_LSQBKTR_RSQBKT => a_3pg + ADP C10H12N5O10P2 + H+  (no Compartment)

444. ser1
   a_3pg + NAD+ => a_3phpyr + H+ + NADH  (no Compartment)

445. glyc7
   a_2pg <=> a_3pg  (no Compartment)

446. arg10
   H2O + NAD+ + succgluald <=> 2 H+ + NADH + sucglu  (no Compartment)

447. arg13
   CO2 + 2 Ammonium + sucorn => 2 H2O + succarg_LSQBKTL_RSQBKT  (no Compartment)

448. chor4
   ATP C10H12N5O13P3 + skm => ADP C10H12N5O10P2 + H+ + skm3p  (no Compartment)

449. thr5
   hom_LSQBKTL_RSQBKT + NAD+ <=> aspald + H+ + NADH  (no Compartment)

450. lys4
   H2O + succdioate => a_26ahept + succ  (no Compartment)

451. lys7
   a_26ahept <=> a-26dap[M]  (no Compartment)

452. lys5
   a-26dap[M] + H+ => CO2 + lys_LSQBKTL_RSQBKT  (no Compartment)

453. thr1
   ATP C10H12N5O13P3 + hom_LSQBKTL_RSQBKT => ADP C10H12N5O10P2 + H+ + phom  (no Compartment)

454. gly3
   H2O + phom => Phosphate + thr_LSQBKTL_RSQBKT  (no Compartment)

455. tryp7
   2 a_3hanth + 2 O2 <=> cval + 2 H+ + 2 h2o2  (no Compartment)

456. aro14
   Rmandelate <=> Smandelate  (no Compartment)

457. carb6
   hproly + NAD+ <=> H+ + hprol + NADH  (no Compartment)

458. carb14
   H2O + Diphosphate => 2 Phosphate  (no Compartment)

459. env6
   D-Mannose 1-phosphate <=> D-Mannose 6-phosphate  (no Compartment)

460. cofact33
   GTP C10H12N5O14P3 + 3 H2O => dpyrpi + formate + 2 H+ + Diphosphate  (no Compartment)

461. cofact34
   dpyrpi + H+ + H2O => a_5apru + Ammonium  (no Compartment)

462. cofact29
   a_5apru + H+ + NADPH => a_5aprbu + NADP+  (no Compartment)

463. cofact8
   a_5aprbu + H2O => a_4r5au + Phosphate  (no Compartment)

464. cofact44
   fe2 + ppp9 => 2 H+ + heme  (no Compartment)

465. cofact61
   ATP C10H12N5O13P3 + NAD+ => ADP C10H12N5O10P2 + H+ + NADP+  (no Compartment)

466. cofact62
   H2O + NADP+ <=> NAD+ + Phosphate  (no Compartment)

467. cofact63
   H2O + ncammnu <=> ncamr + Phosphate  (no Compartment)

468. cofact67
   Apoprotein + CoA => ACP + H+ + pap  (no Compartment)

469. cofact75
   GTP C10H12N5O14P3 + H2O => ahdt + formate  (no Compartment)

470. cofact76
   ahdt + H2O => Dihydroneopterin monophosphate + H+ + Diphosphate  (no Compartment)

471. cofact77
   Dihydroneopterin monophosphate + H2O => Dihydroneopterin + Phosphate  (no Compartment)

472. cofact78
   Dihydroneopterin => a_6hmhpt + Glycolaldehyde  (no Compartment)

473. cofact3
   a_6hmhpt + ATP C10H12N5O13P3 => a_6hmhptpp + AMP C10H12N5O7P + H+  (no Compartment)

474. Alcohol1
   Glycolaldehyde + H2O + NAD+ => Glycolate C2H3O3 + 2 H+ + NADH  (no Compartment)

475. altcarb2a
   Glycolate C2H3O3 + NAD+ <=> glx + H+ + NADH  (no Compartment)

476. R080
   Glycolaldehyde + NADP+ <=> Glycolate C2H3O3 + NADPH  (no Compartment)

477. R469
   ahdt => Dihydroneopterin + 3 Phosphate  (no Compartment)

478. R482
   ahdt => pppi + pythp  (no Compartment)

479. cofact87
   2 llnate => H+ + 2 H2O + Porphobilinogen  (no Compartment)

480. cofact86
   H2O + 4 Porphobilinogen <=> Hydroxymethylbilane + 4 Ammonium  (no Compartment)

481. cofact88
   Hydroxymethylbilane => H2O + Uroporphyrinogen III  (no Compartment)

482. cofact43
   4 H+ + Uroporphyrinogen III => 4 CO2 + Coproporphyrinogen III  (no Compartment)

483. cofact42
   Coproporphyrinogen III + 2 H+ + O2 => 2 CO2 + 2 H2O + Protoporphyrinogen IX  (no Compartment)

484. R496
   Uroporphyrinogen III => 4 CO2 + Coproporphyrinogen III  (no Compartment)

485. pur2
   a_2dr1p <=> a_2dr5p  (no Compartment)

486. cofact98
   H2O + Isochorismate => a_23ddhb + pyr  (no Compartment)

487. fa4
   but2enoylacp + NADH <=> Butyryl-ACP (n-C4:0ACP) + NAD+  (no Compartment)

488. fa5
   hex2enoylacp + NADH <=> Hexanoyl-ACP (n-C6:0ACP) + NAD+  (no Compartment)

489. fa6
   NADH + oct2enoylacp <=> NAD+ + Octodecanoyl-ACP  (no Compartment)

490. fa7
   dec2enoylacp + NADH <=> dcACP + NAD+  (no Compartment)

491. fa8
   ddecenacp + NADH <=> Dodecanoyl-ACP (n-C12:0ACP) + NAD+  (no Compartment)

492. fa9
   NADH + Cis-tetradec-7-enoyl-[acyl-carrier protein] (n-C14:1) <=> NAD+ + ttdcACP  (no Compartment)

493. resp14
   a_2pglyclt + H2O => Glycolate C2H3O3 + Phosphate  (no Compartment)

494. glyc5
   fdp + H2O => f6p + Phosphate  (no Compartment)

495. anorg1
   CO2 + H2O <=> H+ + hco3  (no Compartment)

496. denovo14
   2 ATP C10H12N5O13P3 + hco3 + Ammonium <=> 2 ADP C10H12N5O10P2 + cbp + Phosphate  (no Compartment)

497. anorg3
   ATP C10H12N5O13P3 + so4 <=> aps + Diphosphate  (no Compartment)

498. anorg2
   aps + ATP C10H12N5O13P3 => ADP C10H12N5O10P2 + H+ + paps  (no Compartment)

499. denovo8
   dhor_LSQBKTS_RSQBKT + O2 <=> h2o2 + orot  (no Compartment)

500. ncltd5
   H2O + O2 + Pyridoxamine 5'-phosphate => h2o2 + Ammonium + Pyridoxal 5'-phosphate  (no Compartment)

501. pyrmdn3
   DCMP C9H12N3O7P + H2O => dcyt + Phosphate  (no Compartment)

502. salv12
   dcyt + H2O <=> duri + Ammonium  (no Compartment)

503. salv3
   AMP C10H12N5O7P + ATP C10H12N5O13P3 <=> 2 ADP C10H12N5O10P2  (no Compartment)

504. salv4
   AMP C10H12N5O7P + H2O => adn + Phosphate  (no Compartment)

505. ot1
   a_4cmol + H2O <=> a_4o2ene  (no Compartment)

506. resp1
   enz6dly + NAD+ <=> enzn6ly + NADH  (no Compartment)

507. resp5
   Hydroxymethylglutathione + NADP+ <=> S-Formylglutathione + H+ + NADPH  (no Compartment)

508. resp6
   Methanol + h2o2 <=> fald + 2 H2O  (no Compartment)

509. resp8
   octdp + phbz <=> a_3ophb + Diphosphate  (no Compartment)

510. resp11
   a_2op6mph + O2 <=> a_2op6m14bq + H2O  (no Compartment)

511. secmet7
   a_2dhglcn + H+ + NADPH => glcn + NADP+  (no Compartment)

512. ppp2
   ATP C10H12N5O13P3 + glcn => ADP C10H12N5O10P2 + pgl  (no Compartment)

513. T073
   H2O + tre => 2 glc-D_e  (extracellular)

514. env1
   H2O + Undecaprenyl diphosphate => H+ + Phosphate + Undecaprenyl phosphate  (no Compartment)

515. tyr8
   argen_LSQBKTL_RSQBKT + NAD+ <=> CO2 + NADH + tyr_LSQBKTL_RSQBKT  (no Compartment)

516. tyr9
   argen_LSQBKTL_RSQBKT + NADP+ <=> CO2 + NADPH + tyr_LSQBKTL_RSQBKT  (no Compartment)

517. salv28
   DAMP C10H12N5O6P + H2O => dad_LSQBKT2_RSQBKT + Phosphate  (no Compartment)

518. R190
   dad_LSQBKT2_RSQBKT => din + Ammonium  (no Compartment)

519. cofact6
   GTP C10H12N5O14P3 + H2O => ahdt + formate  (no Compartment)

520. altcarb8
   H2O + sucr => fru + glc_LSQBKTD_RSQBKT  (no Compartment)

521. carb12
   ATP C10H12N5O13P3 + fru => ADP C10H12N5O10P2 + f6p  (no Compartment)

522. altcarb9
   fru + H+ + NADH <=> NAD+ + sbt_LSQBKTD_RSQBKT  (no Compartment)

523. glyc21
   ATP C10H12N5O13P3 + glc_LSQBKTD_RSQBKT => ADP C10H12N5O10P2 + g6p  (no Compartment)

524. ppp7
   glc_LSQBKTD_RSQBKT + NAD+ => gllc + H+ + NADH  (no Compartment)

525. ppp8
   gllc + H2O => glcn  (no Compartment)

526. R005
   bglc <=> glc_LSQBKTD_RSQBKT  (no Compartment)

527. pengluc2
   xyl_LSQBKTD_RSQBKT <=> xylu_LSQBKTD_RSQBKT  (no Compartment)

528. pengluc1
   NAD+ + xltol <=> H+ + NADH + xylu_LSQBKTD_RSQBKT  (no Compartment)

529. pengluc6
   arab_LSQBKTL_RSQBKT <=> rbl_LSQBKTL_RSQBKT  (no Compartment)

530. pengluc5
   ATP C10H12N5O13P3 + rbl_LSQBKTL_RSQBKT <=> ADP C10H12N5O10P2 + ru5p_LSQBKTL_RSQBKT  (no Compartment)

531. gpl12
   H2O + mi1p_LSQBKTD_RSQBKT => Myo-Inositol + Phosphate  (no Compartment)

532. resp17a
   ATP C10H12N5O13P3 + H2O => ADP C10H12N5O10P2 + H+ + Phosphate  (no Compartment)

533. but2
   a_3hbtcoa <=> Rhbtcoa  (no Compartment)

534. but3
   Rhbtcoa <=> cncoa + H2O  (no Compartment)

535. but4
   cncoa + H+ + NADH <=> btcoa + NAD+  (no Compartment)

536. but5
   btcoa + H+ + NADH <=> butal + CoA + NAD+  (no Compartment)

537. but6
   butal + H+ + NADH <=> butol + NAD+  (no Compartment)

538. but7
   butal + H+ + NADPH <=> butol + NADP+  (no Compartment)

539. R357
   dhpeg + NAD+ <=> dhma + NADH  (no Compartment)

540. R559
   hmnapth + NAD+ => NADH + napthah  (no Compartment)

541. R560
   NAD+ + napthm => NADH + napthah  (no Compartment)

542. R550
   clpol + NAD+ => claald + NADH  (no Compartment)

543. R261
   glyc_LSQBKTR_RSQBKT + NAD+ <=> hpyr + NADH  (no Compartment)

544. R262
   glyc_LSQBKTR_RSQBKT + NADP+ <=> hpyr + NADPH  (no Compartment)

545. R044
   FADH2 + sob => FAD + sbt_LSQBKTD_RSQBKT  (no Compartment)

546. R551
   NADH + O2 + van => dhbz + fald + NAD+  (no Compartment)

547. R113
   16 ATP C10H12N5O13P3 + n2 + 8 pds => 16 ADP C10H12N5O10P2 + 2 Ammonium + 8 pdt + 16 Phosphate  (no Compartment)

548. R434
   O2 + pyrdx <=> h2o2 + pl  (no Compartment)

549. R432
   Ammonium + O2 + pl <=> h2o2 + pdla  (no Compartment)

550. R338
   NADH + pyrrhcar => hpro + NAD+  (no Compartment)

551. R339
   NADPH + pyrrhcar => hpro + NADP+  (no Compartment)

552. R408
   rsgsh => glu_LSQBKTL_RSQBKT + rscysgly  (no Compartment)

553. R409
   rscysgly => gly + rscys  (no Compartment)

554. R053
   sucr => glc_LSQBKTD_RSQBKT + levan  (no Compartment)

555. R407
   rx => Reduced glutathione + hal  (no Compartment)

556. R385
   ATP C10H12N5O13P3 + smet => adsmet + Phosphate + Diphosphate  (no Compartment)

557. R021
   ATP C10H12N5O13P3 + bglc => ADP C10H12N5O10P2 + bg6p  (no Compartment)

558. R463
   ATP C10H12N5O13P3 + ptt => ADP C10H12N5O10P2 + Pantetheine 4'-phosphate  (no Compartment)

559. R442
   ATP C10H12N5O13P3 + ncammnu <=> NAD+ + Diphosphate  (no Compartment)

560. R388
   ATP C10H12N5O13P3 + selnt <=> adselnt + Diphosphate  (no Compartment)

561. R389
   adselnt + ATP C10H12N5O13P3 => a_3padselnt + ADP C10H12N5O10P2  (no Compartment)

562. R552
   sullac => a_2mac + hso3  (no Compartment)

563. R052
   g14l <=> guln  (no Compartment)

564. R558
   odhfac => oap  (no Compartment)

565. R548
   cmbo => a_2mac  (no Compartment)

566. R556
   pamn => acac  (no Compartment)

567. R555
   a_4cmol => clmac  (no Compartment)

568. R561
   fmuclac => a_2mac + hfa  (no Compartment)

569. R094
   i4p => Myo-Inositol + Diphosphate  (no Compartment)

570. R092
   i3p => Myo-Inositol + Diphosphate  (no Compartment)

571. R147
   g3pc => chol + Glycerol 3-phosphate  (no Compartment)

572. R049
   lcts => gal + glc_LSQBKTD_RSQBKT  (no Compartment)

573. gal1
   gal <=> Alpha-D-Galactose 1-phosphate  (no Compartment)

574. R153
   bgalbglcm => gal + glucm  (no Compartment)

575. R050
   Maltotriose C18H32O16 => fru + meli  (no Compartment)

576. R051
   st => fru + g6gg  (no Compartment)

577. R059
   Sucrose 6-phosphate => fru + g6p  (no Compartment)

578. R067
   ctb => 2 naga  (no Compartment)

579. R384
   adshcys => adn + shcys  (no Compartment)

580. R081
   forglu => formate + glu_LSQBKTL_RSQBKT  (no Compartment)

581. R341
   agmat => ncptrc + Ammonium  (no Compartment)

582. R343
   ncptrc => CO2 + Ammonium + ptrc  (no Compartment)

583. R479
   fapntp => dapmntp + formate  (no Compartment)

584. R480
   dapmntp => ahdt  (no Compartment)

585. R481
   datpthopaopm => ahdt  (no Compartment)

586. R359
   idactn => iac + Ammonium  (no Compartment)

587. R391
   acyabut => glu_LSQBKTL_RSQBKT + Ammonium  (no Compartment)

588. R390
   aprcn => ala_LSQBKTL_RSQBKT + Ammonium  (no Compartment)

589. R557
   bznit => benzoate + Ammonium  (no Compartment)

590. R198
   pppGpp <=> gsnppi + Phosphate  (no Compartment)

591. gpl17
   gsnppi + H2O <=> GDP C10H12N5O11P2 + Diphosphate  (no Compartment)

592. R194
   arib => AMP C10H12N5O7P + r5p  (no Compartment)

593. R195
   ITP => IMP C10H11N4O8P + Diphosphate  (no Compartment)

594. R203
   XTP => Diphosphate + xmp  (no Compartment)

595. R196
   GTP C10H12N5O14P3 => GMP C10H12N5O8P + Diphosphate  (no Compartment)

596. R284
   a_3sala => ala_LSQBKTL_RSQBKT + so3  (no Compartment)

597. R380
   argen_LSQBKTL_RSQBKT => CO2 + phe_LSQBKTL_RSQBKT  (no Compartment)

598. R386
   smet => a_2obut + mtsel + Ammonium  (no Compartment)

599. R280
   cyst => Ammonium + pyr + tcys  (no Compartment)

600. R383
   sllct => Ammonium + pyr + shcys  (no Compartment)

601. R091
   ATP C10H12N5O13P3 + CoA + itcn <=> ADP C10H12N5O10P2 + itcncoa + Phosphate  (no Compartment)

602. R513
   NADPH + O2 + ppph => NADP+ + pp6hph  (no Compartment)

603. Succ2
   H+ + mk + NADH => mkh2 + NAD+  (no Compartment)